Action of TPA to induce apoptosis and inhibition of the AR signalling of LNCaP cells
JNK interacting protein 1 (JIP-1) protects LNCaP prostate cancer cells from growth arrest and apoptosis mediated by 12-0-tetradecanoylphorbol-13-acetate (TPA). T Ikezoe, et al. Br J Cancer. 2004 May 17;90(10):2017-2024. PMC2409468, F8

Mechanisms of action of TPA to induce apoptosis and inhibition of the AR signalling of LNCaP cells. 12-0-tetradecanoylphorbol-13-acetate activates the JNK/c-Jun signal pathway and induces apoptosis of LNCaP cells; however, inhibition of the AR signaling is independent of the JNK/c-Jun signal pathway. PKC, protein kinase C; JNK, c-Jun NH2-terminal kinase; JIP, JNK interacting protein; PI3K, phosphoinositide 3-kinase; AR, androgen receptor.

Possible Homo sapiens genes, matched automatically to the figure's text: PRKCG, PIK3R6, PIK3R4, PIK3CG, PIK3R3, PIK3R5, PRKCE, JUN, MAPK9, PRKCD, MAPK8, AKT2, PIK3CD, MAPK10, AR, PIK3CA, PIK3CB, PRKCB, PRKCH, PRKCI, AKT1, AKT3, PRKCA, PRKCZ, PRKD3, PRKCQ
